A compound

Properties:
  Formula: C7H8O3
  Exact mass: 140.0473
  Mol weight: 140.14

Reactions:
  Orcinol + Oxygen + NADH + H+ <=> this compound + NAD+ + H2O (R02830, EC 1.14.13.6)

The compound described above: 2,3,5-Trihydroxytoluene
KEGG compound C03338

Cross-references:
  PubChem: 6181
  ChEBI: 17185
  NIKKAJI: J116.756A
